EC 3.4.24.B33: Vipera ammodytes ammodytes metalloproteinase VaH3 (BRENDA)
Reaction: Cleavage of the Lys413-/-Leu414 bond of alpha-chain of human fibrinogen. Cleavage of Ala14-/-Leu15 and additional information slowly Tyr16-/-Leu17 in insulin B chain. Hemorrhagic metalloproteinase
Class: Hydrolases > Acting on peptide bonds (peptidases) > Metalloendopeptidases
Synonyms: VaH3, Vipera ammodytes hemorrhagin 3

Sajevic, T.; Leonardi, A.; Kovacic, L.; Lang-Balija, M.; Kurtovic, T.; Pungercar, J.; Halassy, B.; Trampus-Bakija, A.; Krizaj, I. VaH3, one of the principal hemorrhagins in Vipera ammodytes ammodytes venom, is a homodimeric P-IIIc metalloproteinase (2013), Biochimie, 95, 1158-1170.
Organisms: Vipera ammodytes ammodytes
Protein: R4NNL0
Reaction and mechanism: Cleavage of the Lys413-/-Leu414 bond of alpha-chain of human fibrinogen. Cleavage of Ala14-/-Leu15 and more slowly Tyr16-/-Leu17 in insulin B chain. Hemorrhagic metalloproteinase (no cleavage of fibrin, fibrinogen Bbeta-chain or fibrinogen gamma-chain)
Natural substrates and products: Collagen IV + H2O -> ?; factor X + H2O -> ?; fibrinogen alpha-chain + H2O -> ?; Fibronectin + H2O -> ?; hydrolyzes plasma proteins involved in blood coagulation. VaH3 only very weakly inhibits collagen-, ADP- and ristocetin-induced platelet aggregation; Nidogen + H2O -> ?
Substrates and products: bovine factor X + H2O -> ? (the enzyme is able to activate factor X only to a very small extent. However it strongly degrades factor X. The major proteolytic products accumulates between 34 and 37 kDa and their N-terminals correspond to cleavage at residues 17, 20 and 22 upstream of the N-terminal of the factor Xa heavy chain); bovine fibronectin + H2O -> ?; bovine prothrombin + H2O -> ? (the enzyme degrades prothrombin in vitro, however in a nonactivating way. VaH3 cleaves the molecule at sites involved in the physiological process of its activation. This results in the formation of prethrombin-1 and prethrombin-2, along with fragments 1 and 2. However, VaH3 does not cleave the Arg320-/-Ile321 peptide bond that is essential for the formation of active alpha-thrombin); human fibrinogen alpha-chain + H2O -> ? (the alpha-chain of human fibrinogen is cleaved between Lys413 and Leu414, no hydrolysis of the beta- or gamma-chains is observed); human type collagen IV + H2O -> ?; Insulin B-chain + H2O -> ? (VaH3 rapidly cleaves the peptide bond Ala14-/-Leu15, the bond Tyr16-/-Leu17 is hydrolyzed at a much slower rate); VaH3 does not degrade fibrin clots in vitro; murine laminin + H2O -> ?; murine nidogen + H2O -> ? (from Matrigel Growth Factor Reduced, preferentially cleaved at positions Ser322-/-Phe323 and and Tyr352-/-Asn353)
Metals and ions: Ca2+ (required for enzyme stability and activity); Zn2+ (dependent on, required for enzyme stability)
Inhibitors (-): anti-ammodytagin antibodies (complete inhibition, the antibodies strongly crossreact with VaH3 and completely neutralize its hemorrhagic activity in rat); EDTA (alpha-fibrinogenolytic activity is completely inhibited); no inhibition by PMSF
Function: evolution (the enzyme VaH3 belongs to the P-IIIc class of snake venom metalloproteinases); enzyme three-dimensional structure model and structure-function relationship analysis, overview; physiological function (Zn2+-dependent metalloproteinases play a major part in the pathological effects of viperid snake bites, the most pronounced being local and systemic hemorrhage, local tissue damage and coagulopathy. Enzyme VaH3 is one of the principal hemorrhagins in Vipera ammodytes ammodytes venom The enzyme is an effective alpha-fibrinogenase that cleaves prothrombin and factor X without activating them. VaH3 only very weakly inhibits collagen-, ADP- and ristocetin-induced platelet aggregation)
Localisation: extracellular
Source tissue: venom
Post-translational modification: glycoprotein (low N-glycosylation level, deglycosylation reduces the molecular weight by 4.6 kDa)
Subunits: homodimer (2 * 58000, SDS-PAGE, 2 * 53700, mass spectrometric analysis after chemical reduction and S-carbamoylmethylation); two identical, covalently linked subunits, each of the identical glycoprotein subunits comprise a metalloproteinase, a disintegrin-like domain and a cysteine-rich domain. Enzyme three-dimensional structure modeling and structure-function relationship analysis, peptide mapping after digestion of the enzyme by endoproteinase Lys-C, overview
Molecular weight: 53700 Da (2 * 58000, SDS-PAGE, 2 * 53700, mass spectrometric analysis after chemical reduction and S-carbamoylmethylation); 58000 Da (2 * 58000, SDS-PAGE, 2 * 53700, mass spectrometric analysis after chemical reduction and S-carbamoylmethylation); 104000 Da (MALDI/TOF mass spectrometric analysis); 130000 Da (native PAGE)
pH optimum: 8.4 (assay at)
Temperature optimum: 37 °C (assay at)
pI: 6.2 (isoelectric focusing)
Stability: enzyme VaH3 is a labile protein that rapidly loses its proteolytic and hemorrhagic activities, presence of imidazole and absence of Ca2+ ions in the buffers reduces VaH3 stability, also 50 mM NaCl or KCl reduce the enzyme stability; stability depends on the presence of Zn2+ and Ca2+ ions
Cloning: DNA and amino acid sequence determination and analysis
Purification: native enzyme from venom by gel filtration, concanavalin A affinity and anion-exchange chromatography, followed by hydroxyapatite and cation exchange chromatography, homogenization by isoelectric focusing
Application: medicine (snake venom metalloproteinases are important targets in antivenom therapy)
Names used: VaH3; Vipera ammodytes hemorrhagin 3